MNXR166725: reaction in the MetaNetX namespace

Reaction: beta-amyrin + reduced [NADPH--hemoprotein reductase] + O2 = oxidized [NADPH--hemoprotein reductase] + 11alpha-hydroxy-beta-amyrin + H2O
Not balanced or not checked.
Compounds:
- beta-amyrin (MNXM1077; chebi:10352), C30H50O, charge 0, SMILES CC1(C)CC[C@]2(C)CC[C@]3(C)C(=CC[C@@H]4[C@@]5(C)CC[C@H](O)C(C)(C)[C@@H]5CC[C@]43C)[C@@H]2C1
- reduced [NADPH--hemoprotein reductase] (MNXM1090405; rheaG:11964)
- O2 (MNXM735438; chebi:15379), O2, charge 0, SMILES O=O
- oxidized [NADPH--hemoprotein reductase] (MNXM1090406; rheaG:11965)
- 11alpha-hydroxy-beta-amyrin (MNXM1371462; chebi:63177), C30H50O2, charge 0, SMILES CC1(C)CC[C@]2(C)CC[C@]3(C)C(=C[C@@H](O)[C@@H]4[C@@]5(C)CC[C@H](O)C(C)(C)[C@@H]5CC[C@]43C)[C@@H]2C1
- H2O (WATER; mnx:WATER), H2O, charge 0, SMILES [H]O[H]

The same reaction in each source database:
- Rhea 31715: beta-amyrin + reduced [NADPH--hemoprotein reductase] + O2 = 11alpha-hydroxy-beta-amyrin + oxidized [NADPH--hemoprotein reductase] + H2O + H(+)
